Organism: Escherichia coli O1:K1 / APEC

Member: Anaerobic nitric oxide reductase transcription regulator NorR, gene norR (Ecok1_26450), UniProt A1AEP9
  Function: Required for the expression of anaerobic nitric oxide (NO) reductase, acts as a transcriptional activator for at least the norVW operon. Activation also requires sigma-54.
  Evidence for the pathway: by sequence model
Member: Anaerobic nitric oxide reductase flavorubredoxin, gene norV (Ecok1_26460), UniProt A1AEQ0
  Cofactors: Fe cation, FMN
  Location: Cytoplasm
  Function: Anaerobic nitric oxide reductase; uses NADH to detoxify nitric oxide (NO), protecting several 4Fe-4S NO-sensitive enzymes. Has at least 2 reductase partners, only one of which (NorW, flavorubredoxin reductase) has been identified. NO probably binds to the di-iron center; electrons enter from the NorW at rubredoxin and are transferred sequentially to the FMN center and the di-iron center. Also able to function as an aerobic oxygen reductase.
  Evidence for the pathway: by sequence model
Member: Nitric oxide reductase FlRd-NAD(+) reductase, gene norW (Ecok1_26470), UniProt A1AEQ1, EC 1.18.1.-
  2 reduced [nitric oxide reductase rubredoxin domain] + NAD(+) + H(+) = 2 oxidized [nitric oxide reductase rubredoxin domain] + NADH [RHEA:42960]
  Cofactors: FAD
  Location: Cytoplasm
  Evidence for the pathway: by sequence model

Pathway: nitric oxide reduction (nitrogen metabolism) in Escherichia coli O1:K1 / APEC.
